RAD16 (SGD:S000000318)
Organism: Saccharomyces cerevisiae S288C
Type: Gene Ontology causal activity model

Annotated activities:
- RAD16 acts in ubiquitin-dependent protein catabolic process [mutant phenotype: PMID 16675952]
- RAD16 acts in nucleotide-excision repair, DNA damage recognition [direct assay: PMID 15177043]
- RAD16 acts in intracellular protein localization (transports or maintains localisation of ELC1) [direct assay: PMID 15226437]
- RAD16 has zinc ion binding [automatically integrated combinatorial: PMID 30358795]
Other statements:
- RAD16 (contributes to ATP-dependent activity, acting on DNA) [direct assay: PMID 9497356]
- RAD16 (contributes to ubiquitin-protein transferase activity (part of cellular response to UV; input RAD4)) [direct assay: PMID 16675952]
- RAD16 (part of Cul3-RING ubiquitin ligase complex) [direct assay: PMID 16675952]
- RAD16 (part of nucleotide-excision repair factor 4 complex) [direct assay: PMID 9497356]